PRKX (protein kinase, X-linked)
Signalling relations curated in SPIKE. Organism: Homo sapiens.

- Member of: PKA/PKA like catalytic (family)